TNF signaling pathway
The mechanism of Zhenzhu Pills treating intracerebral hemorrhage secondary injury based on network pharmacology and molecular docking. Gang Wu, et al. Medicine (Baltimore). 2024 Feb 16;103(7). PMC10869077, F9

TNF signaling pathway. The red rectangle represents proteins upregulated from the intersection targets of Zhenzhu Pills and ICH secondary injury in the PPI network. ICH = intracerebral hemorrhage, PPI = protein–protein interaction, TNF = tumor necrosis factor

Candidate Homo sapiens genes, from OCR of the figure and alias matching: TNF, BIRC2, TAB1, FOS, TRAF2, TRADD, CCL20, CCL2, CXCL2, CXCL6, CSF1, CSF2, RIPK1, CEBPB, FAS, JAG1, NFKB1, ATF4, BAG4, IL6, IL15, LIF, LTA, IKBKB, NFKBIA, TRAF1, BCL3, TNFAIP3, SOCS3, CHUK, CYLD, CASP7, FADD, CASP3, RIPK3, ITCH, CFLAR, XIAP, JUNB, JUN, MMP14, MMP9, MMP3, VEGFD, NOD2, SELE, ICAM1, VCAM1, PTGS2, MLKL, PGAM5, DNM1L, PIK3CA, AKT1, TRAF3, DAB2IP, IRF1, IFNB1
